Organism: Shewanella frigidimarina NCIMB 400
Source: RegPrecise 3
Regulator type: Transcription factor
Regulation mode: activator
Size: 4 genes in 1 operons
Method: comparative genomics reconstruction; positions are relative to the first gene's start codon

Regulated operons:
- merT-merP-merC-merA. Site: ACTCCGTACATAGGTACGGCAC at -61 (score 6). Genes: merT (Sfri_3491): Mercury uptake inner membane protein; merP (Sfri_3490): Periplasmic mercury(+2) binding protein; merC (Sfri_3489): Mercury uptake inner membane protein; merA (Sfri_3488): Mercuric ion reductase (EC 1.16.1.1).

Regulon: MerR regulon
Biological process: Mercury resistance
Effector: Mercury ion, (Hg2+)
Regulator family: MerR
Regulator locus tag: Sfri_3492
Regulog: MerR - Shewanellaceae
